Tropane, piperidine and pyridine alkaloid biosynthesis in Acinetobacter baumannii AB5075
Subsystem of Curated model of A. baumannii AB5075 (BioModels MODEL2406250009), a genome-scale metabolic model of Acinetobacter baumannii AB5075. It holds 4 reactions and 7 genes.
The model assigns no subsystems; reactions are grouped by the KEGG pathway of their KEGG reaction, so a group may be only a fragment of its pathway.

1. AAPSAS (AADSACYCL), EC 1.2.1.31, 1.4.1.18
   H+ + H2O + 2,3,4,5-Tetrahydropyridine-2-carboxylate <=> L 2 Aminoadipate 6 semialdehyde  (cytosol)

2. PPD2CSPp spontaneous cyclization reaction (AOXHEXCYCL)
   6-Amino-2-oxohexanoate <=> H2O + Delta1-Piperideine-2-carboxylate  (cytosol)

3. L PipecolateNADP 2 oxidoreductase (1PPDCRc), EC 1.5.1.21, 1.5.1.1, 1.5.1.25
   H+ + Nicotinamide adenine dinucleotide phosphate - reduced + Delta1-Piperideine-2-carboxylate => Nicotinamide adenine dinucleotide phosphate + L-Pipecolate  (cytosol)

4. Phenylalanine transaminase (PHETA1), EC 2.6.1.9, 2.6.1.1, 2.6.1.5, 2.6.1.57
   2-Oxoglutarate + L-Phenylalanine <=> L-Glutamate + Phenylpyruvate  (cytosol)
   Genes: ABUW_3680 or ABUW_1043 or ABUW_0202 or ABUW_0110 or ABUW_0587 or ABUW_1715 or ABUW_3810